MNXR169529: N-terminal methionine N(alpha)-acetyltransferase NatE

Reaction: N-terminal L-methionyl-L-valyl-[protein] + acetyl-CoA = N-terminal N(alpha)-acetyl-L-methionyl-L-valyl-[protein] + CoA
Not balanced or not checked.
Compounds:
- N-terminal L-methionyl-L-valyl-[protein] (MNXM1090543; rheaG:12730)
- acetyl-CoA (MNXM1104266; chebi:57288), C23H34N7O17P3S, charge -4, SMILES CC(=O)SCCNC(=O)CCNC(=O)[C@H](O)C(C)(C)COP(=O)([O-])OP(=O)([O-])OC[C@H]1O[C@@H](N2C=NC3=C2N=CN=C3N)[C@H](O)[C@@H]1OP(=O)([O-])[O-]
- N-terminal N(alpha)-acetyl-L-methionyl-L-valyl-[protein] (MNXM1090544; rheaG:12731)
- CoA (MNXM727276; chebi:57287), C21H32N7O16P3S, charge -4, SMILES CC(C)(COP(=O)([O-])OP(=O)([O-])OC[C@H]1O[C@@H](N2C=NC3=C2N=CN=C3N)[C@H](O)[C@@H]1OP(=O)([O-])[O-])[C@@H](O)C(=O)NCCC(=O)NCCS
EC numbers: 2.3.1.258 (N-terminal methionine N(alpha)-acetyltransferase NatE)

The same reaction in each source database:
- Rhea 50572: N-terminal L-methionyl-L-valyl-[protein] + acetyl-CoA = N-terminal N(alpha)-acetyl-L-methionyl-L-valyl-[protein] + CoA + H(+)
